AZIN2-OAZ1 complex
Homo sapiens, CORUM

AZIN2 is stabilized by its binding to AZ1 (PMID:24967154). Co-expression of AZIN2 with AZ1 induced a shift of AZIN2 from the ER-Golgi intermediate compartment to the cytosol (PMID:19449338).

Synonyms: AZIN2-AZ1 complex
Functions: cytoplasm; regulation of polyamine biosynthetic process; ornithine decarboxylase regulator activity; positive regulation of ornithine catabolic process
Cell line: HEK 293T cells
Purification: anti tag coimmunoprecipitation
Reference: PMID 24967154

Subunits (2):
- AZIN2 (antizyme inhibitor 2): Antizyme inhibitor 2
- OAZ1 (ornithine decarboxylase antizyme 1): Ornithine decarboxylase antizyme 1
